Curated chemical-gene interactions, Comparative Toxicogenomics Database
Organism: Rattus norvegicus

The compound results in decreased activity of protein:
- Ache, Cat (PMID 25496357)

The compound results in increased activity of protein:
- Gpx1, Sod1 (PMID 25496357)

The compound results in decreased expression of protein:
- Grin2a, Grin2b (PMID 25496357)

Interactions in context:
- Curcumin inhibits the reaction [the compound results in decreased activity of ACHE protein] (PMID 25496357)
- tannic acid inhibits the reaction [the compound results in decreased activity of ACHE protein] (PMID 25496357)
- Curcumin inhibits the reaction [the compound results in decreased expression of GRIN2A protein] (PMID 25496357)
- tannic acid inhibits the reaction [the compound results in decreased expression of GRIN2A protein] (PMID 25496357)
- Curcumin inhibits the reaction [the compound results in decreased expression of GRIN2B protein] (PMID 25496357)
- tannic acid inhibits the reaction [the compound results in decreased expression of GRIN2B protein] (PMID 25496357)

Effects on cell and tissue processes:
- the compound results in increased glutathione catabolic process, in Brain, Hippocampus (PMID 25496357)
- Curcumin inhibits the reaction [the compound results in increased glutathione catabolic process], in Brain, Hippocampus (PMID 25496357)
- tannic acid inhibits the reaction [the compound results in increased glutathione catabolic process], in Brain, Hippocampus (PMID 25496357)
- the compound results in increased membrane lipid catabolic process, in Brain, Hippocampus (PMID 25496357)
- Curcumin inhibits the reaction [the compound results in increased membrane lipid catabolic process], in Brain, Hippocampus (PMID 25496357)
- tannic acid inhibits the reaction [the compound results in increased membrane lipid catabolic process], in Brain, Hippocampus (PMID 25496357)

Compound: aluminum acetate (MeSH C013396)
